A KEGG ortholog group

Pathways
- Ubiquitin mediated proteolysis (map04120)
- Hedgehog signaling pathway (map04340)

Functional classification
- KEGG Orthology (KO) > Brite Hierarchies > Protein families: genetic information processing > Ubiquitin system
- Enzymes > 2. Transferases > 2.3  Acyltransferases > 2.3.2  Aminoacyltransferases > 2.3.2.27  RING-type E3 ubiquitin transferase
- Ubiquitin system > Ubiquitin ligases (E3) > Single Ring-finger type E3 > Other single Ring-finger type E3

This ortholog is E3 ubiquitin-protein ligase MGRN1.
KEGG ortholog K10604
Symbol: MGRN1
EC: 2.3.2.27

Genes in model organisms
- Homo sapiens (human): MGRN1
- Mus musculus (house mouse): Mgrn1
- Rattus norvegicus (rat): Mgrn1
- Danio rerio (zebrafish): mgrn1b, mgrn1a

References
- Perez-Oliva AB et al. Mahogunin ring finger-1 (MGRN1) E3 ubiquitin ligase inhibits signaling from melanocortin receptor by competition with Galphas. J Biol Chem 284:31714-25 (2009) doi:10.1074/jbc.M109.028100
